# sclerostin domain-containing protein 1
KEGG ortholog K25738
Symbol: SOSTDC1

## Functional classification
KEGG Orthology (KO) > Not Included in Pathway or Brite > Unclassified: signaling and cellular processes > Signaling proteins

## Genes in model organisms
Homo sapiens (human): SOSTDC1
Mus musculus (house mouse): Sostdc1
Rattus norvegicus (rat): Sostdc1
Danio rerio (zebrafish): sostdc1a, sostdc1b

## Cross-references
GO: 0036122

## References
Simmons DG and Kennedy TG. Uterine sensitization-associated gene-1: a novel gene induced within the rat endometrium at the time of uterine receptivity/sensitization for the decidual cell reaction. Biol Reprod 67:1638-45 (2002) doi:10.1095/biolreprod.102.006858
O'Shaughnessy RF et al. The WNT signalling modulator, Wise, is expressed in an interaction-dependent manner during hair-follicle cycling. J Invest Dermatol 123:613-21 (2004) doi:10.1111/j.0022-202X.2004.23410.x
